# Dynein-2 complex, light-chain variant 3
Organism: Homo sapiens
Complex Portal accession: CPX-26361
Also called: Cytoplasmic dynein-2 complex; Cytoskeletal motor complex

Multi-protein molecular motor. Dynein-2 is one of three major classes of dynein, which share a conserved motor domain that couples ATP hydrolysis with conformational changes to power movement of cargoes along microtubules within cilia. Dynein-2 is vital for the assembly and powering of retrograde intra-flagellar transport of cargoes from the tip of cilia and flagella to the base for recycling or degradation . Acts as a negative regulator of the Toll-like receptor and IL1R1 (P14778) signalling pathways. Inhibits the MAP3K7 (O43318) induced NF-kappa-B activation pathway. Mutations in dynein's intermediate chains (ICs), light IC and the heavy chain (HC) DYNC2H1 are associated microcephaly, as well as a subset of skeletal-ciliopathies encompassing a wide spectrum of human diseases including primary ciliary dyskinesia and short-rib thoracic dysplasia.

Properties: Roughly over 1MDa, Dynein-2 can be composed of up to 16 copies of at least eight different proteins in humans. Dynein-2 is typically composed of: i) three types of light chains (LC) commonly shared between dyneins, and ii) five components specific to dynein-2, which includes the force-generating motor-domain-containing-HC, DYNC2H1 with a ring of six ATPases associated with diverse cellular activities (AAA+) modules. The other components arise from a pool of one LC-intermediate DYNC2LI1, four LCs DYNLRB1, DYNLL2, DYNLT1, DYNLT2B and two different ICs, DYNC2I1 and DYNC2I2. The Light ICs serve as a major binding interface for cargo-adaptor proteins, the ICs interact with dynactin (CPX-26352) while the LCs are reported to bind to distinct cargo protein subsets to create diversity in cargo-dynein interactions. DYNC2H1 recruits the two intermediate chains (DYNC2I1 and DYNC2I2), which form a dimer via their beta-propeller domains. This results in an asymmetric orientation with one straight and one twisted tail DYN2H1 cytoplasmic tail. 1-3 DYNLL2 dimers bridge the DYNC2I1-DYNC2I2 heterodimer. DYNC2H1’s C-terminal region forms the motor domain, converting the energy from ATP hydrolysis into movement, while the N-terminal forms the tail that binds the other subunits and holds the two heavy chains in a homodimer. DYNC2LI1 binds directly to the tail of each of the two DYNC2H1 and is important for stabilising its structure. The intermediate chain DYNC2I2 is thought to preferentially interact with DYNLL1/2 and DYNLRB1/2, whilst DYNC2I1 preferentially interacts with the DYNLT1/3-DYNLT2B.

Gene Ontology: intraciliary retrograde transport (GO:0035721); microtubule motor activity (GO:0003777); dynein complex (GO:0030286); ATP hydrolysis activity (GO:0016887); cilium (GO:0005929)

Components:
DYNLT3 (Dynein light chain Tctex-type 3, UniProt P51808), 1 copy
DYNC2H1 (Cytoplasmic dynein 2 heavy chain 1, UniProt Q8NCM8), 2 copies
DYNC2LI1 (Cytoplasmic dynein 2 light intermediate chain 1, UniProt Q8TCX1), 2 copies
DYNC2I1 (Cytoplasmic dynein 2 intermediate chain 1, UniProt Q8WVS4), 1 copy
DYNLT2B (Dynein light chain Tctex-type protein 2B, UniProt Q8WW35), 1 copy
DYNC2I2 (Cytoplasmic dynein 2 intermediate chain 2, UniProt Q96EX3), 1 copy
DYNLL2 (Dynein light chain 2, cytoplasmic, UniProt Q96FJ2), 6 copies
DYNLRB1 (Dynein light chain roadblock-type 1, UniProt Q9NP97), 2 copies

Reactome: R-HSA-5624940, R-HSA-5625411
PDB structures: 8RGH, 2XQQ, 6RLA
EMDB maps: EMD-19133, EMD-4917
hu.MAP: huMAP3_04225.1
Evidence: biological system reconstruction evidence based on inference from background scientific knowledge used in manual assertion (ECO:0005547)
References: PMID 31451806, PMID 25470043, PMID 30065109, PMID 19521662, PMID 38454149, PMID 35006274, PMID 32229580